GRIA4
Organism: Homo sapiens
Protein name: Glutamate receptor 4

Ligands in cell-cell communication lists:
L-Glutamic acid: listed by MEBOCOST, MetaLinksDB; metabolite receptor; metabolite activation; score 991; PMID 30029590, 28646511
GLS+SLC17A6: listed by OmniPath ligrecextra; PMID 24155668, 14612154
GLS+SLC17A7: listed by OmniPath ligrecextra; PMID 24155668, 14612154
GLS+SLC17A8: listed by OmniPath ligrecextra; PMID 24155668, 14612154
GLS+SLC1A1: listed by OmniPath ligrecextra; PMID 24155668, 14612154
GLS+SLC1A2: listed by OmniPath ligrecextra; PMID 24155668, 14612154
GLS+SLC1A3: listed by OmniPath ligrecextra; PMID 24155668, 14612154
GLS+SLC1A6: listed by OmniPath ligrecextra; PMID 24155668, 14612154
GLS+SLC1A7: listed by OmniPath ligrecextra; PMID 24155668, 14612154
GLS2+SLC17A6: listed by OmniPath ligrecextra; PMID 24155668, 14612154
GLS2+SLC17A7: listed by OmniPath ligrecextra; PMID 24155668, 14612154
GLS2+SLC17A8: listed by OmniPath ligrecextra; PMID 24155668, 14612154
GLS2+SLC1A1: listed by OmniPath ligrecextra; PMID 24155668, 14612154
GLS2+SLC1A2: listed by OmniPath ligrecextra; PMID 24155668, 14612154
GLS2+SLC1A3: listed by OmniPath ligrecextra; PMID 24155668, 14612154
GLS2+SLC1A6: listed by OmniPath ligrecextra; PMID 24155668, 14612154
GLS2+SLC1A7: listed by OmniPath ligrecextra; PMID 24155668, 14612154
Glu (made or released through GLS+SLC17A6+SLC17A7+SLC17A8): listed by NeuronChatDB; Neurotransmitter
Glutamate (made or released through SLC17A6+GLS): listed by CellPhoneDB v5; Signaling by Glutamate; ligand-receptor
Glutamate (made or released through SLC17A6+GLS2): listed by CellPhoneDB v5; Signaling by Glutamate; ligand-receptor
Glutamate (made or released through SLC17A7+GLS): listed by CellPhoneDB v5; Signaling by Glutamate; ligand-receptor
Glutamate (made or released through SLC17A7+GLS2): listed by CellPhoneDB v5; Signaling by Glutamate; ligand-receptor
Glutamate (made or released through SLC17A8+GLS): listed by CellPhoneDB v5; Signaling by Glutamate; ligand-receptor
Glutamate (made or released through SLC17A8+GLS2): listed by CellPhoneDB v5; Signaling by Glutamate; ligand-receptor
Glutamate (made or released through SLC1A1+GLS): listed by CellPhoneDB v5; Signaling by Glutamate; ligand-receptor
Glutamate (made or released through SLC1A1+GLS2): listed by CellPhoneDB v5; Signaling by Glutamate; ligand-receptor
Glutamate (made or released through SLC1A2+GLS): listed by CellPhoneDB v5; Signaling by Glutamate; ligand-receptor
Glutamate (made or released through SLC1A2+GLS2): listed by CellPhoneDB v5; Signaling by Glutamate; ligand-receptor
Glutamate (made or released through SLC1A3+GLS): listed by CellPhoneDB v5; Signaling by Glutamate; ligand-receptor
Glutamate (made or released through SLC1A3+GLS2): listed by CellPhoneDB v5; Signaling by Glutamate; ligand-receptor
Glutamate (made or released through SLC1A6+GLS): listed by CellPhoneDB v5; Signaling by Glutamate; ligand-receptor
Glutamate (made or released through SLC1A6+GLS2): listed by CellPhoneDB v5; Signaling by Glutamate; ligand-receptor
Glutamate (made or released through SLC1A7+GLS): listed by CellPhoneDB v5; Signaling by Glutamate; ligand-receptor
Glutamate (made or released through SLC1A7+GLS2): listed by CellPhoneDB v5; Signaling by Glutamate; ligand-receptor
L-Aspartic acid: listed by MetaLinksDB; metabolite activation; score 948
NPTX1 (Neuronal pentraxin-1): listed by ConnectomeDB2025; inferred from the human pair; PMID 17610819
PRRT1 (Proline-rich transmembrane protein 1): listed by ConnectomeDB2025; inferred from the human pair; PMID 34408636
SLC17A6+GLS: listed by CellChatDB v2; Glutamate signalling; non-protein signaling; PMID 24155668, 14612154
SLC17A6+GLS2: listed by CellChatDB v2; Glutamate signalling; non-protein signaling; PMID 24155668, 14612154
SLC17A7+GLS: listed by CellChatDB v2; Glutamate signalling; non-protein signaling; PMID 24155668, 14612154
SLC17A7+GLS2: listed by CellChatDB v2; Glutamate signalling; non-protein signaling; PMID 24155668, 14612154
SLC17A8+GLS: listed by CellChatDB v2; Glutamate signalling; non-protein signaling; PMID 24155668, 14612154
SLC17A8+GLS2: listed by CellChatDB v2; Glutamate signalling; non-protein signaling; PMID 24155668, 14612154
SLC1A1+GLS: listed by CellChatDB v2; Glutamate signalling; non-protein signaling; PMID 24155668, 14612154
SLC1A1+GLS2: listed by CellChatDB v2; Glutamate signalling; non-protein signaling; PMID 24155668, 14612154
SLC1A2+GLS: listed by CellChatDB v2; Glutamate signalling; non-protein signaling; PMID 24155668, 14612154
SLC1A2+GLS2: listed by CellChatDB v2; Glutamate signalling; non-protein signaling; PMID 24155668, 14612154
SLC1A3+GLS: listed by CellChatDB v2; Glutamate signalling; non-protein signaling; PMID 24155668, 14612154
SLC1A3+GLS2: listed by CellChatDB v2; Glutamate signalling; non-protein signaling; PMID 24155668, 14612154
SLC1A6+GLS: listed by CellChatDB v2; Glutamate signalling; non-protein signaling; PMID 24155668, 14612154
SLC1A6+GLS2: listed by CellChatDB v2; Glutamate signalling; non-protein signaling; PMID 24155668, 14612154
SLC1A7+GLS: listed by CellChatDB v2; Glutamate signalling; non-protein signaling; PMID 24155668, 14612154
SLC1A7+GLS2: listed by CellChatDB v2; Glutamate signalling; non-protein signaling; PMID 24155668, 14612154